SynGO synapse annotation of Cntnap4
Organism: Mus musculus
Type: Gene Ontology causal activity model
Rationale: Fig. 1: Cntnap4 is present at presynaptic fraction, Fc-tagged Cntnap4 binds to soma and proximal dendrites, apposed to gephyrin puncta. 13/4/2017 Pim - Cntnap4 has a TM domain. The Fc-tagged Cntnap4 construct is the extracellular domain of this protein. Fig.1 suggests that Cntnap4 is a presynaptic TM protein that interacts with proteins attached to gephyrin-positive postsynaptic elements. For this to occur the protein must be positioned in the presynaptic plasma membrane. This is not directly shown, but implied in the paper. - "Integral component ..." is inferred form the TM domain of Cntnap4.. Experimental description: Biochemical fractionation was performed using mouse brain, the in vitro staining with Fc-tagged Cntnap4 extracellular domain was done on rat neurons, cDNA species for Fc-tagged Cntnap4 extracellular domain was not specified. These experiments are featured in Fig. 1. Litteral from M&M "Presynaptic and postsynaptic fractionation. Synaptosomal fractions from mouse brain were prepared as described previously" "Hippocampal cultures. Cultures were prepared from embryonic day 19 Sprague Dawley ratembryonic brain tissue." 13/4/2017 Pim: - data in Fig.1D on rat material is sufficient to claim the selected term "presynapse". Therefore mouse is the correctly annotated protein. The recombinant Cntnap4-Fc protein is used to justify the AE to GABAergic synapse.

Annotated activities:
1. activity of Cntnap4 [cell fractionation, cell-based assay, immunodetection assay, over expression analysis, qualitative western immunoblotting, wide-field fluorescence microscopy: PMID 24870235]
   occurs in: presynaptic membrane (part of GABA-ergic synapse (part of cerebral cortex)) [PMID 24870235]

Gene products: Cntnap4